Pathway: 1,4-dihydroxy-2-naphthoate biosynthesis
Organism: Salmonella typhi

Class: Quinol/quinone metabolism

Sub-pathway: 1,4-dihydroxy-2-naphthoate from chorismate
Step 2 of 7: 2-succinyl-5-enolpyruvyl-6-hydroxy-3-cyclohexene-1-carboxylate synthase, gene menD (STY2540), UniProt Q8Z533, EC 2.2.1.9
  isochorismate + 2-oxoglutarate + H(+) = 5-enolpyruvoyl-6-hydroxy-2-succinyl-cyclohex-3-ene-1-carboxylate + CO2 [RHEA:25593]
  Cofactors: Mg(2+), Mn(2+), thiamine diphosphate
  Evidence for the pathway: by sequence model
Step 3 of 7: 2-succinyl-6-hydroxy-2,4-cyclohexadiene-1-carboxylate synthase, gene menH (STY2538), UniProt Q8Z534, EC 4.2.99.20
  5-enolpyruvoyl-6-hydroxy-2-succinyl-cyclohex-3-ene-1-carboxylate = (1R,6R)-6-hydroxy-2-succinyl-cyclohexa-2,4-diene-1-carboxylate + pyruvate [RHEA:25597]
  Function: Catalyzes a proton abstraction reaction that results in 2,5-elimination of pyruvate from 2-succinyl-5-enolpyruvyl-6-hydroxy-3-cyclohexene-1-carboxylate (SEPHCHC) and the formation of 2-succinyl-6-hydroxy-2,4-cyclohexadiene-1-carboxylate (SHCHC).
  Evidence for the pathway: by sequence model
Step 4 of 7: o-succinylbenzoate synthase, gene menC (STY2536), UniProt P58485, EC 4.2.1.113
  (1R,6R)-6-hydroxy-2-succinyl-cyclohexa-2,4-diene-1-carboxylate = 2-succinylbenzoate + H2O [RHEA:10196]
  Cofactors: a divalent metal cation
  Evidence for the pathway: by sequence model
